artemotil
Homo sapiens, Comparative Toxicogenomics Database, MeSH C055141

Artemotil affects the expression of mRNA alternative form:
- NR1I3 (PMID 24721719)
